Pathway figure: Non-apoptotic signaling pathway induced by CD95
Paper: CD95/Fas, Non-Apoptotic Signaling Pathways, and Kinases. Matthieu Le Gallo, et al. Front Immunol. 2017;8:1216. PMC5623854, F2
Automatic matches of the figure's words to Homo sapiens gene names (unchecked): EGFR, SRC, CASP8, PLCG1, MTOR

Caption: Non-apoptotic signaling pathway induced by CD95. Left panel: Cancer cells exposed to s-CD95L induce the recruitment of RTKs (i.e., EGFR or PDGFR) by CD95 leading to the binding and activation of src. In turn, src kinases can phosphorylate caspase-8 neutralizing its enzymatic activity and promoting its role in the activation of the PI3K signaling pathway (i.e., recruitment of p85) and cell migration. Right panel: CD95 favors RTK activation leading to Src recruitment. s-CD95L interaction with CD95 induces binding of PLCγ1, which is activated through a src-dependent phosphorylation. Activated PLCγ1 hydrolyzes phosphatidylinositol 4,5-bisphosphate (PIP2), releasing inositol triphosphate (IP3), which activates IP3Rs on endoplasmic reticulum promoting calcium release into the cytoplasm that contributes to the CD95-mediated cell migration signaling pathway.
